Organism: Shewanella baltica OS155
Source: RegPrecise 3
Regulator type: Transcription factor
Regulation mode: activator
Size: 2 genes in 1 operons
Method: comparative genomics reconstruction; positions are relative to the first gene's start codon

Regulated operons:
Operon phsB-phsC
  Site: CCCCATGTGGTTTACCACAATATC at -2511 (score 6.4)
  phsB (Sbal_3780): Thiosulfate reductase electron transport protein phsB
  phsC (Sbal_3779): Thiosulfate reductase cytochrome B subunit

Regulon: PhsR regulon
Biological process: Thiosulfate reduction
Effector: Thiosulfate
Regulator family: LuxR
Regulator locus tag: Sbal_3862
Regulog: PhsR - Shewanellaceae
